Kinetic measurements of one enzymatic reaction
Hordeum vulgare: homogentisate phytyltransferase (EC 2.5.1.115), HGGT (Q7XB14). Source: Vitamin E biosynthesis: functional characterization of the monocot homogentisate geranylgeranyl transferase (PMID 21223386).
  - forward direction; recombinant; 25 °C; Vmax 1e-12 mol s^-1 g^-1, Km(Phytyl diphosphate) 4e-07 ± 3e-08 M, concentration(unknown compound) 1 mg/ml, concentration(Homogentisate) 4.5e-06 M, concentration(Phytyl diphosphate) 1e-06 to 1e-05 M

Reaction: Phytyl diphosphate + Homogentisate <-> CO2 + Diphosphate + 2-Methyl-6-phytylbenzoquinol (SABIO-RK)